EC 4.2.3.99: labdatriene synthase (BRENDA)
Reaction: 9alpha-copalyl diphosphate = (12E)-9alpha-labda-8(17),12,14-triene + diphosphate
Class: Lyases > Carbon-oxygen lyases > Acting on phosphates
Synonyms: KSL10

Protein:
- KSL10 (Q2QQJ5); Oryza sativa [Morrone 2011]

Substrates and products:
- additionally converts ent-copalyl diphosphate to ent-pimara-8(14),15-diene, reaction of EC 4.2.3.29; Oryza sativa [Morrone 2011]
- syn-copalyl diphosphate -> syn-labda-8(17),12E,14-triene + diphosphate (product: i.e. (4aS,5R,8aS)-1,1,4a-trimethyl-6-methylidene-5-[(2E)-3-methylpenta-2,4-dien-1-yl]decahydronaphthalene); Oryza sativa [Morrone 2011]

KM:
- KM value for substrate ent-copalyl diphosphate is 0.0006 mM; Oryza sativa [Morrone 2011]
- 0.005 mM for syn-copalyl diphosphate (22°C, pH not specified in the publication); Oryza sativa [Morrone 2011]

kcat:
- Kcat value for substrate ent-copalyl diphosphate is 0.00033 per s; Oryza sativa [Morrone 2011]
- 0.00083 s-1 for syn-copalyl diphosphate (22°C, pH not specified in the publication); Oryza sativa [Morrone 2011]

kcat/KM:
- Kcat/KM value for substrate ent-copalyl diphosphate is 0.55 per s and mM; Oryza sativa [Morrone 2011]
- 0.17 mM-1 s-1 for syn-copalyl diphosphate (22°C, pH not specified in the publication); Oryza sativa [Morrone 2011]

Cloning:
- expression as glutathione-S-transferase fusion protein; Oryza sativa [Morrone 2011]

Names used:
- KSL10; Oryza sativa [Morrone 2011]

References:
[Morrone 2011] Morrone, D.; Hillwig, M.L.; Mead, M.E.; Lowry, L.; Fulton, D.B.; Peters, R.J. Evident and latent plasticity across the rice diterpene synthase family with potential implications for the evolution of diterpenoid metabolism in the cereals (2011), Biochem. J., 435, 589-595.